Alanine
Sus scrofa domesticus, Comparative Toxicogenomics Database, MeSH D000409

Effects on cell and tissue processes:
- [Acetaminophen results in increased positive regulation of glycolytic process] which results in increased abundance of Alanine, in Plasma (PMID 32061126)
